RPL7A (Homo sapiens): relations recorded in Comparative Toxicogenomics Database
This database curates links between chemicals and genes. Its gene-to-gene pairs are inferred by rule, often only because both genes are linked to the same chemical, so the cited papers may not show a direct effect.

RPL7A has its expression controlled by FGF2 [PMID 37664457].
RPL7A has its state changed by AQP7 [PMID 11972053, 32406909]; AQP9 [PMID 11972053, 19341753, 32406909]; AS3MT [PMID 28537708, 32406909]; CTSL [PMID 23968587, 32406909]; GSTO1 [PMID 16930657, 32406909]; OGA; PNP [PMID 12928150, 19248796, 32406909]; SLCO1B1 [PMID 16479312, 32406909].
RPL7A is affected by (-)-epigallocatechin 3-gallate [PMID 31195006]; 2,2',4,4'-Tetrabromodiphenyl ether [PMID 31675489]; 2,4,6-tribromophenol [PMID 31675489]; 2,4-dibromophenyl 2,4,6-tribromophenyl ether [PMID 31675489]; 2-naphthylamine [PMID 18247414]; 2-palmitoylglycerol [PMID 37199045]; 3,3',5,5'-tetrabromobisphenol A [PMID 31675489]; 4,4'-sulfonyldiphenol [PMID 34186270]; 4-phenylbutyric acid [PMID 14583596]; Bisphenol B [PMID 34186270]; CGP 52608 [PMID 28238834]; FR900359 [PMID 37730182]; N(alpha)-methyl-L-tryptophan [PMID 31054353]; Nicotine [PMID 18247414]; all-trans-retinoic acid [PMID 33167477]; antimycin A [PMID 33512557]; aristolochic acid A [PMID 33212167]; arsenite(3-) [PMID 32406909]; benzatropine [PMID 34122009]; benzo[a]pyrene [PMID 18247414]; bisphenol A [PMID 18214933, 29275510, 30903817, 34186270, 34973380, 37567409]; bisphenol F [PMID 34186270]; cadmium atom [PMID 24376830, 35301059]; caffeine [PMID 31195006]; chloropicrin [PMID 26352163].
RPL7A is affected by decabromodiphenyl ether [PMID 31675489]; disodium selenite [PMID 18175754]; doxorubicin [PMID 29385562]; enzyme inhibitor [PMID 23301498]; ivermectin [PMID 32959892]; lead(0) [PMID 28903495]; methylarsonous acid [PMID 23876855]; perfluorooctanoic acid [PMID 26879310]; ribonucleotide; sodium arsenite [PMID 30528433]; sulforaphane [PMID 26833863].
RPL7A is in a complex with G3BP1; RORA.